MNXR161853: Phospholipid: diacylglycerol acyltransferase (18:1(9Z)/16:0/16:0)

Reaction: 1-16:0-2-lysophosphatidylcholine (MNXM1091649) + Triacylglycerol (18:1(9Z)/16:0/16:0) (MNXM1094214) = Phosphatidylcholine(16:0/16:0) (MNXM1093717) + 1,2-Diacyl-sn-glycerol (1-(9Z)-octadecenoyl,2-hexadecanoyl, 18:1(9Z)/16:0) (MNXM146745)
Not balanced or not checked.

The same reaction in each source database:
- BiGG PLDAGAT_OLE_PALM_PALM_PC_2_c (Phospholipid: diacylglycerol acyltransferase (18:1(9Z)/16:0/16:0)): 1-16:0-2-lysophosphatidylcholine + Triacylglycerol (18:1(9Z)/16:0/16:0) = 1,2-Diacyl-sn-glycerol (1-(9Z)-octadecenoyl,2-hexadecanoyl, 18:1(9Z)/16:0) + Phosphatidylcholine(16:0/16:0)
